Pathway figure: ERK5 signalling rescues intestinal epithelial turnover and tumour cell proliferation upon ERK1/2 abrogation
Paper: ERK5 signalling rescues intestinal epithelial turnover and tumour cell proliferation upon ERK1/2 abrogation. Petrus R. de Jong, et al. Nat Commun. 2016;7:11551. PMC4873670, F7

Caption: (a) When the ERK1/2 pathway is intact, extracellular cues that are transduced via RTKs or GPCRs activate Ras under physiological conditions, or alternatively, Ras is constitutively active in colorectal cancer (RasΔ*), which preferentially activates the Raf–MEK1/2–ERK1/2 module. The nuclear and transcriptional targets of ERK1/2 are crucial for enterocyte and secretory cell differentiation, IEC migration, as well as cell proliferation under homeostatic and oncogenic conditions. Importantly, ERK1/2 activation also results in the activation of negative feedback mechanisms that suppress its upstream kinases (for example, RTKs, son of sevenless, Raf) and activate dual specificity phosphatases (DUSPs), resulting in the silencing of the ERK5 module. (b) Upon abrogation of MEK1/2 or genetic knockout of Erk1/2, the lack of negative feedback mechanisms (that is, feedback activation) results in upregulation of the Ras–Raf–MEK5–ERK5 module, which maintains cell proliferation under physiological conditions, or results in continued tumour cell proliferation in colorectal cancer, respectively. However, the lack of activation of ERK1/2-specific targets results in differentiation and migration defects of intestinal epithelial cells culminating in malabsorption, wasting disease and mortality. Compensatory upregulation of the ERK5 pathway in CRC can be reversed by targeted treatment with its specific inhibitor, XMD8-92.
